# Aurora B

Organism: Xenopus laevis
Source: Phospho.ELM

Substrates and sites (1):
- kif2c.S (kinesin family member 2C S homeolog): T95 NVSSQNHKRKTISKIPAPKEV; S110 PAPKEVAAKNSLLSESGAQSV; S177 AEEPRLQTRISEIVEESLPSG; S196 SGRNNQGRRKSNIVKEMEKMK; PMID 17567953, 15064354, 14972678
